# RhaR regulon

Organism: Bacteroides eggerthii DSM 20697
Source: RegPrecise 3
Regulator type: Transcription factor
Regulation mode: activator
Size: 3 genes in 1 operons
Method: comparative genomics reconstruction; positions are relative to the first gene's start codon

Regulated operons:
Operon rhaB-rhaA-rhaT
  Site: TCAAATC-(14)-TCAAAAT at -95 (score 7.7)
  rhaB (BACEGG_03663): Rhamnulokinase (EC 2.7.1.5)
  rhaA (BACEGG_03664): L-rhamnose isomerase (EC 5.3.1.14)
  rhaT (BACEGG_03665): L-rhamnose-proton symporter

Biological process: Rhamnose utilization
Effector: Rhamnose
Regulator family: AraC
Regulator locus tag: BACEGG_03669
Regulog: RhaR - Bacteroidaceae
